Organism: Mus musculus
Source: PhosphoSitePlus regulatory sites

Modified sites with a known effect (1):
- S741 phosphorylation: EDAYDKLsPENEPDL | function: protein stabilization; ubiquitination; enzymatic activity, inhibited | note: inhibits ubiquitination and degradation of PR | PMID 35914132

Protein: Ube3c (ubiquitin protein ligase E3C)
Protein type: EC 6.3.2.-; EC 6.3.2.19; Ligase; UBIQUITIN LIGASE; Ubiquitin conjugating system; Ubiquitin ligase
UniProt: Q80U95
